Molybdopterin biosynthesis in Listeria monocytogenes serotype 4a (strain HCC23)

Class: Cofactor biosynthesis

Member: Cyclic pyranopterin monophosphate synthase, gene moaC (LMHCC_1582), UniProt B8DCG2, EC 4.6.1.17
  (8S)-3',8-cyclo-7,8-dihydroguanosine 5'-triphosphate = cyclic pyranopterin phosphate + diphosphate [RHEA:49580]
  Evidence for the pathway: by sequence model
